Variation in the Humoral Immune Response Induced by the Administration of the BNT162b2 Pfizer/BioNTech Vaccine: A Systematic Review
Variation in the Humoral Immune Response Induced by the Administration of the BNT162b2 Pfizer/BioNTech Vaccine: A Systematic Review. Karen Cortés-Sarabia, et al. Vaccines (Basel). 2022 Jun;10(6):909. PMC9229764, F2

Immune response mechanism after the administration of BNT162b2 Pfizer/BioNTech vaccine. After its administration, the vaccine, which is composed of lipid nanoparticles with encapsulated mRNA, induced the production of the spike glycoprotein of SARS-CoV-2 in the host cells. After its recognition by the immune system, it generates a specific cellular and humoral immune response. Released antibodies promote ADCC, CDC, opsonization, neutralization, and complement activation (classical pathway). ACE2: angiotensin-converting enzyme 2; APC: antigen presenting cell; MHC-I: major histocompatibility complex type I; MHC-II: major histocompatibility complex type II; Tfh: T follicular cell; HSM: hypersomatic mutation; Th1: T helper 1; ADCC: antibody dependent cellular cytotoxicity and CDC: complement dependent dytotoxicity. Image created with Biorender (https://biorender.com/; accessed on 25 May 2022).

Text mining of the figure suggests these Homo sapiens genes: CD28, CD80, FAS, APC, ACE2
